MNXR179646: URUR-RXN

Reaction: CPD-598 + H2O = NH4(+) + (S)-ureidoglycolate
Not balanced or not checked.
Compounds:
- CPD-598 (MNXM507053; seedM:cpd28773)
- H2O (WATER; mnx:WATER), H2O, charge 0, SMILES [H]O[H]
- NH4(+) (MNXM729302; chebi:28938), H4N, charge 1, SMILES [H][N+]([H])([H])[H]
- (S)-ureidoglycolate (MNXM733673; chebi:57296), C3H5N2O4, charge -1, SMILES NC(=O)N[C@@H](O)C(=O)[O-]

The same reaction in each source database:
- ModelSEED rxn31105 (URUR-RXN; reac_1395): H2O + CPD-598 = NH3 + Ureidoglycolate
